sodium arsenite (part 18 of 23)
Mus musculus, Comparative Toxicogenomics Database, MeSH C017947

- Phloretin inhibits the reaction [[sodium arsenite results in increased abundance of Arsenic] which results in decreased glutathione transferase activity], in Kidney (PMID 33410021)
- salvin inhibits the reaction [sodium arsenite results in decreased glutathione transferase activity], in Hepatocytes, Cells, Cultured (PMID 29854073)
- salvin inhibits the reaction [sodium arsenite results in decreased glutathione transferase activity], in Liver (PMID 29854073)
- [sodium arsenite co-treated with Potassium Dichromate] results in decreased glutathione transferase activity, in Liver (PMID 39177155)
- sodium arsenite inhibits the reaction [Curcumin results in increased glutathione transferase activity], in 3T3 Cells (PMID 30934151)
- sodium arsenite results in decreased glutathione transferase activity, in Hepatocytes, Cells, Cultured (PMID 29854073)
- sodium arsenite results in decreased glutathione transferase activity, in Liver (PMID 29854073)
- sodium arsenite results in decreased glutathione transferase activity, in Kidney (PMID 29763682)
- sodium arsenite results in decreased glutathione transferase activity, in 3T3 Cells (PMID 30934151)
- sodium arsenite results in decreased glutathione transferase activity, in Leydig Cells, Cell Line (PMID 30207182)
- sodium arsenite results in decreased glutathione transferase activity, in Sertoli Cells, Cell Line (PMID 30207182)
- [[sodium arsenite results in increased abundance of Arsenic] which co-treated with biochanin A] results in increased glutathione transferase activity, in Lung (PMID 33410021)
- [[sodium arsenite results in increased abundance of Arsenic] which co-treated with biochanin A] results in increased glutathione transferase activity, in Brain (PMID 33410021)
- [[sodium arsenite results in increased abundance of Arsenic] which co-treated with epigallocatechin gallate] results in increased glutathione transferase activity, in Liver (PMID 33410021)
- [[sodium arsenite results in increased abundance of Arsenic] which co-treated with epigallocatechin gallate] results in increased glutathione transferase activity, in Lung (PMID 33410021)
- [[sodium arsenite results in increased abundance of Arsenic] which co-treated with epigallocatechin gallate] results in increased glutathione transferase activity, in Testis (PMID 33410021)
- [[sodium arsenite results in increased abundance of Arsenic] which co-treated with epigallocatechin gallate] results in increased glutathione transferase activity, in Brain (PMID 33410021)
- [[sodium arsenite results in increased abundance of Arsenic] which co-treated with Phloretin] results in increased glutathione transferase activity, in Liver (PMID 33410021)
- [[sodium arsenite results in increased abundance of Arsenic] which co-treated with Phloretin] results in increased glutathione transferase activity, in Lung (PMID 33410021)
- [sodium arsenite results in increased abundance of Arsenic] which results in decreased glutathione transferase activity, in Kidney (PMID 31350662, 33410021)
- [sodium arsenite results in increased abundance of Arsenic] which results in decreased glutathione transferase activity, in Liver (PMID 31350662)
- sodium arsenite results in increased glutathione transferase activity, in Brain (PMID 29948670)
- sodium arsenite affects glycogen metabolic process, in Liver (PMID 33743404)
- [sodium arsenite affects glycogen metabolic process] which results in decreased abundance of Glycogen, in Liver (PMID 33743404)
- salvin inhibits the reaction [sodium arsenite results in decreased hemoglobin biosynthetic process], in Blood (PMID 29854073)
- sodium arsenite results in decreased hemoglobin biosynthetic process, in Blood (PMID 29854073)
- sodium arsenite results in decreased histone H2A ubiquitination, in Testis, Spermatids (PMID 32991915)
- sodium arsenite results in decreased histone H3 acetylation, in Liver (PMID 22733434)
- sodium arsenite results in decreased histone H3-K18 acetylation, in Testis, Spermatids (PMID 32991915)
- sodium arsenite results in decreased histone H3-K27 acetylation, in Embryo, Mammalian, Fibroblasts (PMID 30130555)
- sodium arsenite results in increased histone H3-K4 dimethylation, in Liver (PMID 38477077)
- sodium arsenite results in increased histone H3-K4 methylation, in Liver (PMID 38477077)
- sodium arsenite results in decreased histone H3-K4 monomethylation, in Embryo, Mammalian, Fibroblasts (PMID 30130555)
- sodium arsenite results in decreased histone H3-K4 trimethylation, in Skin (PMID 35364107)
- Quercetin inhibits the reaction [sodium arsenite results in increased histone H3-K9 demethylation], in Leydig Cells, Cell Line, Tumor (PMID 28414027)
- sodium arsenite results in increased histone H3-K9 demethylation, in Leydig Cells, Cell Line, Tumor (PMID 28414027)
- [[sodium arsenite results in increased abundance of Arsenic] which co-treated with Benzo(a)pyrene] results in increased histone H3-K9 dimethylation, in Lung (PMID 32062438)
- sodium arsenite results in increased histone H3-K9 dimethylation, in Liver (PMID 22733434)
- sodium arsenite results in decreased histone H4-K12 acetylation, in Testis, Spermatids (PMID 32991915)
- sodium arsenite results in decreased histone H4-K16 acetylation, in Testis, Spermatids (PMID 32991915)
- sodium arsenite results in decreased histone H4-K5 acetylation, in Testis, Spermatids (PMID 32991915)
- sodium arsenite results in decreased histone H4-K8 acetylation, in Testis, Spermatids (PMID 32991915)
- sodium arsenite affects host-mediated regulation of intestinal microbiota composition, in Colon (PMID 33813003)
- Curcumin inhibits the reaction [sodium arsenite results in increased hydrogen peroxide biosynthetic process], in 3T3 Cells (PMID 30934151)
- [Hydrogen Peroxide co-treated with sodium arsenite] results in increased hydrogen peroxide biosynthetic process, in Testis (PMID 30195209)
- sodium arsenite results in increased hydrogen peroxide biosynthetic process, in Serum (PMID 26371860)
- sodium arsenite results in increased hydrogen peroxide biosynthetic process, in Testis (PMID 30195209)
- sodium arsenite results in increased hydrogen peroxide biosynthetic process, in 3T3 Cells (PMID 30934151)
- sodium arsenite affects hydrogen peroxide metabolic process, in Leydig Cells, Cell Line (PMID 30207182)
- sodium arsenite affects hydrogen peroxide metabolic process, in Sertoli Cells, Cell Line (PMID 30207182)
- sodium arsenite affects hydrogen peroxide metabolic process, in Liver (PMID 36557995)
- [sodium arsenite affects hydrogen peroxide metabolic process] which results in increased abundance of Hydrogen Peroxide, in Leydig Cells, Cell Line (PMID 30207182)
- [sodium arsenite affects hydrogen peroxide metabolic process] which results in increased abundance of Hydrogen Peroxide, in Sertoli Cells, Cell Line (PMID 30207182)
- [sodium arsenite affects hydrogen peroxide metabolic process] which results in increased abundance of Hydrogen Peroxide, in Liver (PMID 36557995)
- [sodium arsenite results in increased abundance of Arsenic] which affects hydrogen peroxide metabolic process, in Leydig Cells, Cell Line (PMID 35714946)
- [sodium arsenite results in increased abundance of Arsenic] which affects hydrogen peroxide metabolic process, in Sertoli Cells, Cell Line (PMID 35714946)
- [[sodium arsenite results in increased abundance of Arsenic] which affects hydrogen peroxide metabolic process] which results in increased abundance of Hydrogen Peroxide, in Leydig Cells, Cell Line (PMID 35714946)
- [[sodium arsenite results in increased abundance of Arsenic] which affects hydrogen peroxide metabolic process] which results in increased abundance of Hydrogen Peroxide, in Sertoli Cells, Cell Line (PMID 35714946)
- sodium arsenite affects hydrogen sulfide metabolic process, in Cerebral Cortex (PMID 32194376)
- [sodium arsenite affects hydrogen sulfide metabolic process] which results in increased abundance of Hydrogen Sulfide, in Cerebral Cortex (PMID 32194376)
- Betaine inhibits the reaction [sodium arsenite results in increased inflammatory response], in Liver (PMID 36087182)
- Betaine inhibits the reaction [[sodium arsenite results in increased inflammatory response] which results in increased abundance of Nitric Oxide], in Liver (PMID 36087182)
- Betaine inhibits the reaction [[sodium arsenite results in increased inflammatory response] which results in increased expression of TNF protein], in Liver (PMID 36087182)
- [sodium arsenite results in increased abundance of Arsenic] which results in increased inflammatory response, in Lung, Macrophages (PMID 30889423)
- [sodium arsenite results in increased abundance of Arsenic] which results in increased inflammatory response, in Spleen, Macrophages (PMID 30889423)
- [sodium arsenite results in increased abundance of Arsenic] which results in increased inflammatory response, in Spleen, Lymphocytes (PMID 30889423)
- sodium arsenite results in increased inflammatory response, in Liver (PMID 36087182)
- sodium arsenite results in increased inflammatory response, in Brain (PMID 36100822)
- [sodium arsenite results in increased inflammatory response] which results in increased abundance of Nitric Oxide, in Liver (PMID 36087182)
- [sodium arsenite results in increased inflammatory response] which results in increased expression of TNF protein, in Liver (PMID 36087182)
- sodium arsenite affects inositol phosphate metabolic process, in Connective Tissue Cells, Cell Line (PMID 8836877)
- Tetradecanoylphorbol Acetate inhibits the reaction [sodium arsenite affects inositol phosphate metabolic process], in Connective Tissue Cells, Cell Line (PMID 8836877)
- [sodium arsenite co-treated with Dietary Fats] affects insulin metabolic process, in Blood, Serum (PMID 36801214)
- [sodium arsenite results in increased abundance of Arsenic] which affects intestinal epithelial cell maturation, in Intestine, Small, Epithelial Cells, Stromal Cells (PMID 38310360)
- salvianolic acid A inhibits the reaction [[[sodium arsenite results in increased abundance of Arsenic] which affects iron ion homeostasis] which results in increased abundance of Iron], in Tissues (PMID 37879473)
- [sodium arsenite results in increased abundance of Arsenic] which affects iron ion homeostasis, in Tissues (PMID 37879473)
- [[sodium arsenite results in increased abundance of Arsenic] which affects iron ion homeostasis] which results in increased abundance of Iron, in Tissues (PMID 37879473)
- sodium arsenite results in increased iron ion homeostasis, in Embryo, Mammalian, Placenta (PMID 39414034)
- Acetylcysteine inhibits the reaction [sodium arsenite affects JNK cascade], in Aorta, Endothelial Cells, Cell Line (PMID 23603059)
- sodium arsenite affects JNK cascade, in Aorta, Endothelial Cells, Cell Line (PMID 23603059)
- Curcumin inhibits the reaction [sodium arsenite results in increased lactate dehydrogenase activity], in 3T3 Cells, Extracellular Space (PMID 30934151)
- Melatonin inhibits the reaction [sodium arsenite results in increased lactate dehydrogenase activity], in Thymus Gland (PMID 39096306)
- [sodium arsenite results in increased abundance of Arsenic] promotes the reaction [[[Sodium Fluoride results in increased abundance of Fluorides] which results in decreased plasma membrane organization] which results in increased lactate dehydrogenase activity], in Leydig Cells, Cell Line, Extracellular Fluid (PMID 35714946)
- [[sodium arsenite results in increased abundance of Arsenic] which results in decreased plasma membrane organization] which results in increased lactate dehydrogenase activity, in Leydig Cells, Cell Line, Extracellular Fluid (PMID 35714946)
- [[sodium arsenite results in increased abundance of Arsenic] which results in decreased plasma membrane organization] which results in increased lactate dehydrogenase activity, in Sertoli Cells, Cell Line (PMID 35714946)
- sodium arsenite results in increased lactate dehydrogenase activity, in 3T3 Cells, Extracellular Space (PMID 30934151)
- sodium arsenite results in increased lactate dehydrogenase activity, in Leydig Cells, Cell Line (PMID 30207182)
- sodium arsenite results in increased lactate dehydrogenase activity, in Sertoli Cells, Cell Line (PMID 30207182)
- sodium arsenite results in increased lactate dehydrogenase activity, in Thymus Gland (PMID 39096306)
- [Sodium Fluoride results in increased abundance of Fluorides] promotes the reaction [[[sodium arsenite results in increased abundance of Arsenic] which results in decreased plasma membrane organization] which results in increased lactate dehydrogenase activity], in Leydig Cells, Cell Line, Extracellular Fluid (PMID 35714946)
- [Sodium Fluoride results in increased abundance of Fluorides] promotes the reaction [[[sodium arsenite results in increased abundance of Arsenic] which results in decreased plasma membrane organization] which results in increased lactate dehydrogenase activity], in Sertoli Cells, Cell Line (PMID 35714946)
- sodium arsenite affects L-ascorbic acid metabolic process, in Serum (PMID 25367288)
- [sodium arsenite affects L-ascorbic acid metabolic process] which results in increased abundance of Ascorbic Acid, in Serum (PMID 25367288)
- Betaine inhibits the reaction [sodium arsenite results in increased L-aspartate:2-oxoglutarate aminotransferase activity], in Serum (PMID 36087182)
- Catechin inhibits the reaction [sodium arsenite results in increased L-aspartate:2-oxoglutarate aminotransferase activity], in Serum (PMID 39182636)
- ferulic acid inhibits the reaction [sodium arsenite results in increased L-aspartate:2-oxoglutarate aminotransferase activity], in Serum (PMID 37393015)
- Glutathione inhibits the reaction [[sodium arsenite results in increased abundance of Arsenic] which results in increased L-aspartate:2-oxoglutarate aminotransferase activity], in Serum (PMID 36689145)
- [sodium arsenite results in increased abundance of Arsenic] which results in increased L-aspartate:2-oxoglutarate aminotransferase activity, in Serum (PMID 36689145)
- sodium arsenite results in increased L-aspartate:2-oxoglutarate aminotransferase activity, in Serum (PMID 36087182, 37393015, 39182636)
- CTNNB1 protein inhibits the reaction [sodium arsenite results in decreased learning], in Brain, Hippocampus (PMID 38325618)
- DKK1 protein inhibits the reaction [sodium arsenite results in decreased learning], in Brain, Hippocampus (PMID 38325618)
- HBEGF protein inhibits the reaction [sodium arsenite results in decreased learning], in Brain, Hippocampus (PMID 38325618)
- Lithium Chloride inhibits the reaction [sodium arsenite results in decreased learning], in Brain, Hippocampus (PMID 38325618)
- Minocycline inhibits the reaction [[sodium arsenite results in increased abundance of Arsenic] which results in decreased learning] (PMID 35351628)
- sodium arsenite affects learning (PMID 36435854, 39111240)
- sodium arsenite results in decreased learning (PMID 29204679)
- sodium arsenite results in decreased learning, in Brain, Hippocampus (PMID 38325618)
- [sodium arsenite results in increased abundance of Arsenic] which results in decreased learning (PMID 35351628)
- sodium arsenite results in decreased learning or memory, in Brain (PMID 38148432, 39265400)
- Catechin inhibits the reaction [sodium arsenite results in increased leukocyte migration involved in inflammatory response], in Liver (PMID 39182636)
- Dietary Fats promotes the reaction [sodium arsenite results in increased leukocyte migration involved in inflammatory response], in Liver (PMID 30302732)
- ferulic acid inhibits the reaction [[sodium arsenite results in increased abundance of Arsenic] which results in increased leukocyte migration involved in inflammatory response], in Colon, Mucous Membrane (PMID 38881217)
- Glutathione inhibits the reaction [[sodium arsenite results in increased abundance of Arsenic] which results in increased leukocyte migration involved in inflammatory response], in Liver (PMID 36689145)
- salvin inhibits the reaction [sodium arsenite results in increased leukocyte migration involved in inflammatory response], in Liver, Hepatocytes (PMID 29854073)
- salvin inhibits the reaction [sodium arsenite results in increased leukocyte migration involved in inflammatory response], in Liver (PMID 35202923)
- sodium arsenite promotes the reaction [Dietary Fats results in increased leukocyte migration involved in inflammatory response], in Liver (PMID 30302732)
- [sodium arsenite results in increased abundance of Arsenic] which results in increased leukocyte migration involved in inflammatory response, in Lung, Neutrophils (PMID 30889423)
- [sodium arsenite results in increased abundance of Arsenic] which results in increased leukocyte migration involved in inflammatory response, in Lung, Lymphocytes (PMID 30889423)
- [sodium arsenite results in increased abundance of Arsenic] which results in increased leukocyte migration involved in inflammatory response, in Liver (PMID 36689145)
- [sodium arsenite results in increased abundance of Arsenic] which results in increased leukocyte migration involved in inflammatory response, in Colon, Mucous Membrane (PMID 38881217)
- sodium arsenite results in increased leukocyte migration involved in inflammatory response, in Liver (PMID 30302732, 35202923, 37505544)
- sodium arsenite results in increased leukocyte migration involved in inflammatory response, in Liver, Hepatocytes (PMID 29854073)
- sodium arsenite results in increased L-glutamate transmembrane transport, in Hippocampus (PMID 29204679)
- [APOE protein affects the susceptibility to sodium arsenite] which results in increased lipid biosynthetic process, in Bone Marrow, Macrophages, Cells, Cultured (PMID 28728140)
- AS3MT protein affects the reaction [[APOE protein affects the susceptibility to sodium arsenite] which results in increased lipid biosynthetic process], in Bone Marrow, Macrophages, Cells, Cultured (PMID 28728140)
- Chlorogenic Acid inhibits the reaction [[sodium arsenite affects lipid catabolic process] which results in increased abundance of Lipid Peroxides], in Testis (PMID 33242462)
- Curcumin inhibits the reaction [sodium arsenite results in increased lipid catabolic process], in 3T3 Cells (PMID 30934151)
- epigallocatechin gallate inhibits the reaction [[[sodium arsenite results in increased abundance of Arsenic] which affects lipid catabolic process] which results in increased abundance of Lipid Peroxides], in Liver (PMID 31350662)
- epigallocatechin gallate inhibits the reaction [[[sodium arsenite results in increased abundance of Arsenic] which affects lipid catabolic process] which results in increased abundance of Lipid Peroxides], in Kidney (PMID 31350662)
- Melatonin inhibits the reaction [sodium arsenite results in increased lipid catabolic process], in Kidney (PMID 29763682)
- Phloretin inhibits the reaction [[[sodium arsenite co-treated with Arsenic] affects lipid catabolic process] which results in increased abundance of Malondialdehyde], in Testis (PMID 33410021)
- protocatechuic acid inhibits the reaction [[sodium arsenite affects lipid catabolic process] which results in increased abundance of Malondialdehyde], in Cerebral Cortex (PMID 33497687)
- pterostilbene inhibits the reaction [[sodium arsenite affects lipid catabolic process] which results in increased abundance of Malondialdehyde], in Epidermal Cells, Cell Line (PMID 31139082)
- salvin inhibits the reaction [sodium arsenite results in increased lipid catabolic process], in Hepatocytes, Cells, Cultured (PMID 29854073)
- salvin inhibits the reaction [sodium arsenite results in increased lipid catabolic process], in Liver (PMID 29854073)
- sodium arsenite affects lipid catabolic process, in Testis (PMID 33242462)
- sodium arsenite affects lipid catabolic process, in Cerebral Cortex (PMID 33497687)
- sodium arsenite affects lipid catabolic process, in Epidermal Cells, Cell Line (PMID 31139082)
- sodium arsenite affects lipid catabolic process, in Leydig Cells, Cell Line (PMID 30207182)
- sodium arsenite affects lipid catabolic process, in Sertoli Cells, Cell Line (PMID 30207182)
- [sodium arsenite affects lipid catabolic process] which results in increased abundance of Lipid Peroxides, in Testis (PMID 33242462)
- [sodium arsenite affects lipid catabolic process] which results in increased abundance of Malondialdehyde, in Cerebral Cortex (PMID 33497687)
- [sodium arsenite affects lipid catabolic process] which results in increased abundance of Malondialdehyde, in Epidermal Cells, Cell Line (PMID 31139082)
- [sodium arsenite affects lipid catabolic process] which results in increased abundance of Malondialdehyde, in Leydig Cells, Cell Line (PMID 30207182)
- [sodium arsenite affects lipid catabolic process] which results in increased abundance of Malondialdehyde, in Sertoli Cells, Cell Line (PMID 30207182)
- [[sodium arsenite co-treated with Arsenic] affects lipid catabolic process] which results in increased abundance of Malondialdehyde, in Testis (PMID 33410021)
- [sodium arsenite co-treated with Dietary Fats] results in increased lipid catabolic process, in Liver (PMID 30097599)
- sodium arsenite inhibits the reaction [Curcumin results in decreased lipid catabolic process], in 3T3 Cells (PMID 30934151)
- sodium arsenite promotes the reaction [Dietary Fats results in increased lipid catabolic process], in Liver, Mitochondria (PMID 29755549)
- sodium arsenite promotes the reaction [Dietary Fats results in increased lipid catabolic process], in Heart (PMID 29387111)
- sodium arsenite promotes the reaction [Sulfur Dioxide results in increased lipid catabolic process], in Testis (PMID 30195209)
- [sodium arsenite results in increased abundance of Arsenic] promotes the reaction [[[Sodium Fluoride results in increased abundance of Fluorides] which affects lipid catabolic process] which results in increased abundance of Malondialdehyde], in Leydig Cells, Cell Line (PMID 35714946)
- [sodium arsenite results in increased abundance of Arsenic] promotes the reaction [[[Sodium Fluoride results in increased abundance of Fluorides] which affects lipid catabolic process] which results in increased abundance of Malondialdehyde], in Sertoli Cells, Cell Line (PMID 35714946)
- [sodium arsenite results in increased abundance of Arsenic] which affects lipid catabolic process, in Testis (PMID 33410021)
- [sodium arsenite results in increased abundance of Arsenic] which affects lipid catabolic process, in Liver (PMID 31350662)
- [sodium arsenite results in increased abundance of Arsenic] which affects lipid catabolic process, in Kidney (PMID 31350662, 33148380)
- [sodium arsenite results in increased abundance of Arsenic] which affects lipid catabolic process, in Leydig Cells, Cell Line (PMID 35714946)
- [sodium arsenite results in increased abundance of Arsenic] which affects lipid catabolic process, in Sertoli Cells, Cell Line (PMID 35714946)
- [[sodium arsenite results in increased abundance of Arsenic] which affects lipid catabolic process] which results in increased abundance of Lipid Peroxides, in Liver (PMID 31350662)
- [[sodium arsenite results in increased abundance of Arsenic] which affects lipid catabolic process] which results in increased abundance of Lipid Peroxides, in Kidney (PMID 31350662)
- [[sodium arsenite results in increased abundance of Arsenic] which affects lipid catabolic process] which results in increased abundance of Malondialdehyde, in Kidney (PMID 33148380)
- [[sodium arsenite results in increased abundance of Arsenic] which affects lipid catabolic process] which results in increased abundance of Malondialdehyde, in Leydig Cells, Cell Line (PMID 35714946)
- [[sodium arsenite results in increased abundance of Arsenic] which affects lipid catabolic process] which results in increased abundance of Malondialdehyde, in Sertoli Cells, Cell Line (PMID 35714946)
- [[sodium arsenite results in increased abundance of Arsenic] which co-treated with biochanin A] affects lipid catabolic process, in Kidney (PMID 33410021)
- [[sodium arsenite results in increased abundance of Arsenic] which co-treated with biochanin A] affects lipid catabolic process, in Lung (PMID 33410021)
- [[[sodium arsenite results in increased abundance of Arsenic] which co-treated with biochanin A] affects lipid catabolic process] which results in decreased abundance of Malondialdehyde, in Kidney (PMID 33410021)
- [[[sodium arsenite results in increased abundance of Arsenic] which co-treated with biochanin A] affects lipid catabolic process] which results in decreased abundance of Malondialdehyde, in Lung (PMID 33410021)
- [[sodium arsenite results in increased abundance of Arsenic] which co-treated with epigallocatechin gallate] affects lipid catabolic process, in Kidney (PMID 33410021)
- [[sodium arsenite results in increased abundance of Arsenic] which co-treated with epigallocatechin gallate] affects lipid catabolic process, in Lung (PMID 33410021)
- [[[sodium arsenite results in increased abundance of Arsenic] which co-treated with epigallocatechin gallate] affects lipid catabolic process] which results in decreased abundance of Malondialdehyde, in Kidney (PMID 33410021)
- [[[sodium arsenite results in increased abundance of Arsenic] which co-treated with epigallocatechin gallate] affects lipid catabolic process] which results in decreased abundance of Malondialdehyde, in Lung (PMID 33410021)
- [[sodium arsenite results in increased abundance of Arsenic] which co-treated with Phloretin] affects lipid catabolic process, in Liver (PMID 33410021)
- [[[sodium arsenite results in increased abundance of Arsenic] which co-treated with Phloretin] affects lipid catabolic process] which results in decreased abundance of Malondialdehyde, in Liver (PMID 33410021)
- sodium arsenite results in increased lipid catabolic process, in Liver (PMID 29854073, 30097599)
- sodium arsenite results in increased lipid catabolic process, in Spleen (PMID 26371860)
- sodium arsenite results in increased lipid catabolic process, in Thymus Gland (PMID 26371860)
- sodium arsenite results in increased lipid catabolic process, in Heart (PMID 29387111)
- sodium arsenite results in increased lipid catabolic process, in Kidney (PMID 29763682)
- sodium arsenite results in increased lipid catabolic process, in Testis (PMID 30195209, 30278210)
- sodium arsenite results in increased lipid catabolic process, in Liver, Mitochondria (PMID 29755549)
- sodium arsenite results in increased lipid catabolic process, in Hepatocytes, Cells, Cultured (PMID 29854073)
- sodium arsenite results in increased lipid catabolic process, in 3T3 Cells (PMID 30934151)
- Sulfur Dioxide promotes the reaction [sodium arsenite results in increased lipid catabolic process], in Testis (PMID 30195209)
- sodium arsenite results in increased lipid droplet formation, in Liver (PMID 35202923, 37505544)
- biochanin A inhibits the reaction [[sodium arsenite co-treated with Potassium Dichromate] results in increased lipid oxidation], in Brain (PMID 35547012)
- biochanin A inhibits the reaction [[[sodium arsenite co-treated with Potassium Dichromate] results in increased lipid oxidation] which results in increased abundance of Malondialdehyde], in Liver (PMID 39177155)
- [coenzyme Q10 co-treated with biochanin A co-treated with Phloretin] inhibits the reaction [[sodium arsenite co-treated with Potassium Dichromate] results in increased lipid oxidation], in Brain (PMID 35547012)
- coenzyme Q10 inhibits the reaction [[sodium arsenite co-treated with Potassium Dichromate] results in increased lipid oxidation], in Brain (PMID 35547012)
- epigallocatechin gallate inhibits the reaction [sodium arsenite results in increased lipid oxidation], in Cells (PMID 28365685)
- epigallocatechin gallate inhibits the reaction [[sodium arsenite results in increased lipid oxidation] which results in increased abundance of Malondialdehyde], in Cells (PMID 28365685)
- ferulic acid inhibits the reaction [[[sodium arsenite results in increased abundance of Arsenic] which results in increased lipid oxidation] which results in increased abundance of Malondialdehyde], in Colon (PMID 38881217)
- Glutathione inhibits the reaction [[[sodium arsenite results in increased abundance of Arsenic] which results in increased lipid oxidation] which results in increased abundance of Malondialdehyde], in Serum (PMID 36689145)
- [Phloretin co-treated with biochanin A co-treated with coenzyme Q10] inhibits the reaction [[[sodium arsenite co-treated with Potassium Dichromate] results in increased lipid oxidation] which results in increased abundance of Malondialdehyde], in Liver (PMID 39177155)
- Phloretin inhibits the reaction [[sodium arsenite co-treated with Potassium Dichromate] results in increased lipid oxidation], in Brain (PMID 35547012)
- Phloretin inhibits the reaction [[[sodium arsenite co-treated with Potassium Dichromate] results in increased lipid oxidation] which results in increased abundance of Malondialdehyde], in Liver (PMID 39177155)
- Plant Extracts inhibits the reaction [sodium arsenite results in increased lipid oxidation], in Liver (PMID 24478546, 27723467)
